Metabolic pathways for EG assimilation
Multicriteria evaluation of ethylene glycol assimilation pathways. Michelle Feigis, et al. J Ind Microbiol Biotechnol. 2026;53(NA). PMC12994477, F1

Metabolic pathways for EG assimilation. Six routes that begin with the oxidation of EG to glycolaldehyde (GA): glycerate, β-hydroxyaspartate cycle (BHAC), tartronyl-CoA (TaCo), synthetic acetyl-CoA (SACA), Ara5P-dependent synthetic glycolaldehyde assimilation (SAGA), and All6P-dependent SAGA. Metabolites: TSA, tartronate semialdehyde; PEP, phosphoenolpyruvate; BHA, β-hydroxyaspartate; acP, acetyl phosphate; acCoA, acetyl-CoA; GA3P, glyceraldehyde 3-phosphate; Ara5P, D-arabinose 5-phosphate; Ribu5P, D-ribulose 5-phosphate; Xylu5P, D-xylulose 5-phosphate; All6P, allose-6-phosphate; Allul6P, allulose-6-phosphate; F6P, fructose-6-phosphate; E4P, erythrose-4-phosphate. Enzymes/genes: fucO, L-1,2-propanediol oxidoreductase; aldA, glycoaldehyde dehydrogenase; glc, glycolate oxidase; gcl, glyoxylate carboligase; garR, TSA reductase; glxR, tartronate semialdehyde reductase 2; garK, glycerate 2-kinase 1; glxK, glycerate 2-kinase 1; eno, enolase; pyk, pyruvate kinase; bhcC, β-hydroxyaspartate aldolase; bhcB, β-hydroxyaspartate dehydratase; bhcD, iminosuccinate reductase; PduP, aldehyde dehydrogenase; GCC, glycolyl-CoA carboxylase; TCR, tartronyl-CoA reductase; ACPS, acetyl phosphate synthase; pta, phosphotransacetylase; fsA, arabinose 5-phosphate aldolase; kdsD, D-arabinose 5-phosphate isomerase; rpe, D-ribulose 5-phosphate 3-epimerase; pkt, phosphoketolase; aspC, aspartate-glyoxylate aminotransferase
